Pathway figure: Intercellular Communication in the Islet of Langerhans in Health and Disease
Paper: Intercellular Communication in the Islet of Langerhans in Health and Disease. Xue Wen Ng, et al. Compr Physiol. ;11(3):2191-2225. PMC8985231, F8
Text mining of the figure suggests these Homo sapiens genes: PDE3B, SSTR2, EPHA7, EPHA4
Text mining of the figure suggests these Mus musculus genes: ac, Pde3b, Sstr2, cac, Epha7, Epha4

Caption: Intracellular and intercellular pathway mechanisms that regulate glucagon secretion in the α-cell.
